RPN10 (SGD:S000001243)
Organism: Saccharomyces cerevisiae S288C
Type: Gene Ontology causal activity model

Annotated activities:
- RPN10 has K48-linked polyubiquitin modification-dependent protein binding [direct assay: PMID 8887631]
- RPN10 acts causally upstream of or within positive regulation of proteasomal ubiquitin-dependent protein catabolic process [mutant phenotype: PMID 40411784]
- RPN10 acts in proteasome assembly [genetic interaction: PMID 20941496]
Other statements:
- RPN10 (part of proteasome complex) [mutant phenotype: PMID 15242647]
- RPN10 (part of proteasome regulatory particle, base subcomplex) [direct assay: PMID 9741626]